Defective SLC9A9 causes autism 16 (AUTS16)

Organism: Homo sapiens
Source: Reactome R-HSA-5619052

Parent pathway: SLC transporter disorders

SLC9A9 encodes the sodium/hydrogen exchanger 9 NHE9 which is expressed ubiquitously and thought to play a housekeeping role in pH homeostasis in the late endosome membrane. A defect in SLC9A9 can contribute to susceptibility to autism 16 (AUTS16; MIM:613410). Autism, the prototypic pervasive developmental disorder (PDD), is a complex, multifactorial disorder characterised by reciprocal social interaction and communication impairment, restricted and stereotyped patterns of interests and activities, and the presence of developmental abnormalities by age 3 (Morrow et al. 2008, Kondapalli et al. 2014).
References, PMID: 25002837, 18621663

Steps:

Step 1. Defective SLC9A9 does not exchange Na+ for H+ across the late endosome membrane
SLC9A9 encodes the sodium/hydrogen exchanger 9 NHE9 which is expressed ubiquitously and thought to play a housekeeping role in pH homeostasis in the late endosome membrane. A defect in SLC9A9 can contribute to susceptibility to autism 16 (AUTS16; MIM:613410). Autism, the prototypic pervasive developmental disorder (PDD), is a complex, multifactorial disorder characterised by reciprocal social interaction and communication impairment, restricted and stereotyped patterns of interests and activities, and the presence of developmental abnormalities by age 3. The mutation R423* can predispose an individual to AUTS16 (Morrow et al. 2008).
Failed reaction: it does not take place, and no products form. Normal inputs: Na+ [cytosol] + H+ [late endosome lumen]
Defective catalyst: SLC9A9 R423* [late endosome membrane], lacking its normal sodium:proton antiporter activity
References, PMID: 18621663

Members (1): SLC9A9